Transcriptome Analysis of PPARG Target Genes Reveals the Involvement of Lysyl Oxidase in Human Placental Cytotrophoblast Invasion
Transcriptome Analysis of PPARγ Target Genes Reveals the Involvement of Lysyl Oxidase in Human Placental Cytotrophoblast Invasion. Nadine Segond, et al. PLoS One. 2013;8(11):e79413. PMC3827157, F4

The entire 117 unique gene list was uploaded into the Genomatix Pathway System (GePS 2.4.0). Only the 20 genes linked to PPARγ by a PPRE are represented. The function of each gene is that proposed by GePS software for receptors and co-factors, etc. (for further details see the Genomatix web site; http://www.genomatix.de). The pale salmon color represents genes expressed in human placenta (Unigene): 2 genes (UPK1A and GADD45A) are not mentioned as being expressed in human placenta on this web site, but GADD45A expression has recently been described in this tissue .

Automatic matches of the figure's words to Homo sapiens gene names (unchecked): LOX, SERPINE1, ANGPTL4, ABCG2, IGF1R, INSIG1, DPP4, ACSL1, MGLL, ARHGEF3, HMOX1, PPARG, CALR, GADD45A, ESRRG, FABP4
Automatic matches of the figure's words to Mus musculus gene names (unchecked): Lox, Serpine1, Angptl4, Abcg2, Igf1r, Insig1, Dpp4, Acsl1, Mgll, Arhgef3, Hmox1, Pparg, Calr, Gadd45a, Esrrg, Fabp4
